EC 2.1.1.326: N-acetyl-demethylphosphinothricin P-methyltransferase

Reaction catalysed:
- N-acetyl-demethyl-L-phosphinothricin + AH2 + 2 S-adenosyl-L-methionine = N-acetyl-L-phosphinothricin + 5'-deoxyadenosine + L-methionine + A + S-adenosyl-L-homocysteine + 2 H(+)
Other names: P-methylase
Comments:
- The enzyme was originally characterized from bacteria that produce the tripeptides bialaphos and phosalacine, which inhibit plant and bacterial glutamine synthetases.
- It is a radical S-adenosyl-L-methionine (SAM) enzyme.
- According to the proposed mechanism, the reduced iron-sulfur center donates an electron to SAM, resulting in homolytic cleavage of the carbon-sulfur bond to form a 5'-deoxyadenosyl radical that abstracts the hydrogen atom from the P-H bond of the substrate, forming a phosphinate-centered radical.
- This radical reacts with methylcob(III)alamin to produce the methylated product and cob(II)alamin, which is reduced by an unknown donor to cob(I)alamin.
- A potential route for restoring the latter back to methylcob(III)alamin is a nucleophilic attack on a second SAM molecule.
- The enzyme acts in vivo on N-acetyl-demethylphosphinothricin-L-alanyl-L-alanine or N-acetyl-demethylphosphinothricin-L-alanyl-L-leucine, the intermediates in the biosynthesis of bialaphos and phosalacine, respectively.
- This transformation produces the only example of a carbon-phosphorus-carbon linkage known to occur in nature.
Class: Transferases (EC 2.-.-.-) > Transferring one-carbon groups (EC 2.1.-.-) > Methyltransferases (EC 2.1.1.-)
Rhea reactions: N-acetyl-demethyl-L-phosphinothricin + AH2 + 2 S-adenosyl-L-methionine = N-acetyl-L-phosphinothricin + 5'-deoxyadenosine + L-methionine + A + S-adenosyl-L-homocysteine + 2 H(+) (RHEA:49128)
